RHEA:50824: (4Z,7Z,10Z,13Z,16Z)-docosapentaenoate + O2 = 14-hydroperoxy-(4Z,7Z,10Z,12E,16Z)-docosapentaenoate

Left side:
- (4Z,7Z,10Z,13Z,16Z)-docosapentaenoate: CHEBI:77226; formula C22H33O2, charge -1; SMILES CCCCC/C=C\C/C=C\C/C=C\C/C=C\C/C=C\CCC(=O)[O-]
- O2 [dioxygen]: CHEBI:15379; formula O2, charge 0; SMILES O=O
Right side:
- 14-hydroperoxy-(4Z,7Z,10Z,12E,16Z)-docosapentaenoate [(4Z,7Z,10Z,12E,16Z)-14-hydroperoxydocosapentaenoate]: CHEBI:133799; formula C22H33O4, charge -1; SMILES CCCCC/C=C\CC(/C=C/C=C\C/C=C\C/C=C\CCC(=O)[O-])OO
Reaction SMILES (left to right): CCCCC/C=C\C/C=C\C/C=C\C/C=C\C/C=C\CCC(=O)[O-].O=O>>CCCCC/C=C\CC(/C=C/C=C\C/C=C\C/C=C\CCC(=O)[O-])OO
Status: approved, chemically balanced.

Enzymes curated in Swiss-Prot (7 proteins, 7 organisms):
- Sus scrofa (Pig): ALOX15, Polyunsaturated fatty acid lipoxygenase ALOX15 (P16469; physiological direction left-to-right; experimental; PMID:19324874)
- Bos taurus (Bovine): ALOX15, Polyunsaturated fatty acid lipoxygenase ALOX15 (P27479; physiological direction left-to-right; by similarity)
- Homo sapiens (Human): ALOX15, Polyunsaturated fatty acid lipoxygenase ALOX15 (P16050; physiological direction left-to-right; by similarity)
- Mus musculus (Mouse): Alox15, Polyunsaturated fatty acid lipoxygenase ALOX15 (P39654; physiological direction left-to-right; by similarity)
- Oryctolagus cuniculus (Rabbit): ALOX15, Polyunsaturated fatty acid lipoxygenase ALOX15 (P12530; physiological direction left-to-right; by similarity)
- Pongo abelii (Sumatran orangutan) (Pongo pygmaeus abelii): ALOX15, Polyunsaturated fatty acid lipoxygenase ALOX15 (Q5RBE8; physiological direction left-to-right; by similarity)
- Rattus norvegicus (Rat): Alox15, Polyunsaturated fatty acid lipoxygenase ALOX15 (Q02759; physiological direction left-to-right; by similarity)

Literature: PMID:19324874
